Ligand: Gpc1
Organism: Mus musculus
Protein name: Glypican-1

Receptors in cell-cell communication lists:
1. App (Amyloid-beta precursor protein): listed by Baccin 2020; most lists have ligand and receptor the other way round; membrane ligand; curators' verdict: incorrect
2. Lrrtm4 (Leucine-rich repeat transmembrane neuronal protein 4): listed by ConnectomeDB2025; inferred from the human pair; PMID 23911103